MNXR153054: ATP maintenance requirement

Reaction: H(+) + ADP + phosphate = ATP + H2O
Mass and charge balanced.
EC numbers: 2.3.1.193 (tRNA(Met) cytidine acetyltransferase); 2.7.1; 2.7.1.1 (hexokinase); 2.7.1.2 (glucokinase); 2.7.11.24 (mitogen-activated protein kinase); 3.1.3; 3.1.3.1 (alkaline phosphatase); 3.1.3.2 (acid phosphatase); 3.1.3.29 (N-acylneuraminate-9-phosphatase); 3.1.4; 3.4.21.53 (endopeptidase La); 3.4.24; 3.6; 3.6.1; 3.6.1.-; 3.6.1.15 (nucleoside-triphosphate phosphatase); 3.6.1.3 (Deleted entry); 3.6.1.5 (apyrase); 3.6.1.8 (ATP diphosphatase); 3.6.2.1 (adenylylsulfatase); 3.6.3; 3.6.3.1 (Transferred entry: 7.6.2.1); 3.6.3.10 (Transferred entry: 7.2.2.19); 3.6.3.11 (Deleted entry); 3.6.3.12 (Transferred entry: 7.2.2.6); 3.6.3.14 (Transferred entry: 7.1.2.2); 3.6.3.15 (Transferred entry: 7.2.2.1); 3.6.3.16 (Transferred entry: 7.3.2.7); 3.6.3.17 (Transferred entry: 7.5.2.8); 3.6.3.18 (Transferred entry: 7.5.2.2); 3.6.3.19 (Transferred entry: 7.5.2.1); 3.6.3.2 (Transferred entry: 7.2.2.14); 3.6.3.20 (Transferred entry: 7.6.2.10); 3.6.3.21 (Transferred entry: 7.4.2.1); 3.6.3.22 (Transferred entry: 7.4.2.2); 3.6.3.23 (Transferred entry: 7.4.2.6); 3.6.3.24 (Transferred entry: 7.2.2.11); 3.6.3.25 (Transferred entry: 7.3.2.3); 3.6.3.26 (Transferred entry: 7.3.2.4); 3.6.3.27 (Transferred entry: 7.3.2.1); 3.6.3.28 (Transferred entry: 7.3.2.2); 3.6.3.29 (Transferred entry: 7.3.2.5); 3.6.3.3 (Transferred entry: 7.2.2.21); 3.6.3.30 (Transferred entry: 7.2.2.7); 3.6.3.31 (Transferred entry: 7.6.2.11); 3.6.3.32 (Transferred entry: 7.6.2.9); 3.6.3.33 (Transferred entry: 7.6.2.8); 3.6.3.34 (Transferred entry: 7.2.2.16); 3.6.3.35 (Transferred entry: 7.2.2.5); 3.6.3.36 (Transferred entry: 7.6.2.7); 3.6.3.37 (Transferred entry: 7.6.2.6); 3.6.3.38 (Transferred entry: 7.6.2.12); 3.6.3.39 (Transferred entry: 7.5.2.5); 3.6.3.4 (Transferred entry: 7.2.2.9); 3.6.3.40 (Transferred entry: 7.5.2.4); 3.6.3.41 (Transferred entry: 7.6.2.5); 3.6.3.42 (Transferred entry: 7.5.2.3); 3.6.3.43 (Transferred entry: 7.4.2.5); 3.6.3.44 (Transferred entry: 7.6.2.2); 3.6.3.46 (Transferred entry: 7.2.2.2); 3.6.3.47 (Transferred entry: 7.6.2.4); 3.6.3.48 (Transferred entry: 7.4.2.7); 3.6.3.49 (Transferred entry: 5.6.1.6); 3.6.3.5 (Transferred entry: 7.2.2.12); 3.6.3.50 (Transferred entry: 7.4.2.8); 3.6.3.51 (Transferred entry: 7.4.2.3); 3.6.3.52 (Transferred entry: 7.4.2.4); 3.6.3.53 (Transferred entry: 7.2.2.15); 3.6.3.54 (Transferred entry: 7.2.2.8); 3.6.3.55 (Transferred entry: 7.3.2.6); 3.6.3.6 (Transferred entry: 7.1.2.1); 3.6.3.7 (Transferred entry: 7.2.2.3); 3.6.3.8 (Transferred entry: 7.2.2.10); 3.6.3.9 (Transferred entry: 7.2.2.13); 3.6.4; 3.6.4.1 (Transferred entry: 5.6.1.8); 3.6.4.10 (non-chaperonin molecular chaperone ATPase); 3.6.4.11 (Deleted entry); 3.6.4.12 (DNA helicase); 3.6.4.13 (RNA helicase); 3.6.4.2 (Transferred entry: 5.6.1.2); 3.6.4.3 (Transferred entry: 5.6.1.1); 3.6.4.4 (Transferred entry: 5.6.1.3); 3.6.4.5 (Transferred entry: 5.6.1.4); 3.6.4.6 (vesicle-fusing ATPase); 3.6.4.7 (peroxisome-assembly ATPase); 3.6.4.8 (Transferred entry: 5.6.1.5); 3.6.4.9 (Transferred entry: 5.6.1.7); 5.6.1.1 (microtubule-severing ATPase); 5.6.1.7 (chaperonin ATPase); 5.6.1.8 (myosin ATPase); 5.6.1.c; 5.6.1.d; 5.6.1.f; 5.6.1.g; 5.6.2.3 (DNA 5'-3' helicase); 5.6.2.4 (DNA 3'-5' helicase); 7.1.2.1 (P-type H(+)-exporting transporter); 7.1.2.2 (H(+)-transporting two-sector ATPase); 7.3.2.a; 7.3.2.f; 7.5.2.h; 7.5.2.j; 7.5.2.l; 7.6.2.1 (P-type phospholipid transporter); 7.6.2.2 (ABC-type xenobiotic transporter); 7.6.2.c; 7.6.2.f

The same reaction in each source database:
- BiGG ATPM (ATP maintenance requirement): ADP C10H12N5O10P2 + H+ + Phosphate = ATP C10H12N5O13P3 + H2O H2O
- BiGG ATPM_h (Non-growth associated ATP maintenance): ADP C10H12N5O10P2 + H+ + Phosphate = ATP C10H12N5O13P3 + H2O H2O
- BiGG ATPPHm (ATP phosphohydrolase, mitochondria): ADP C10H12N5O10P2 + H+ + Phosphate = ATP C10H12N5O13P3 + H2O H2O
- BiGG NTP1 (Nucleoside-triphosphatase (ATP)): ADP C10H12N5O10P2 + H+ + Phosphate = ATP C10H12N5O13P3 + H2O H2O
- KEGG R00086 (ATP phosphohydrolase): ATP + H2O <=> ADP + Orthophosphate
- MetaCyc ATPASE-RXN: ATP + H2O => ADP + phosphate + H+
- Rhea 13065: ATP + H2O = ADP + phosphate + H(+)
- SABIO-RK 75: ATP + H2O = ADP + Phosphate
- ModelSEED rxn00062 (ATP phosphohydrolase; ATP maintanence; ATP maintenance requirement; ATP maintenance requirment; ATP phosphohydrolase (protein-secreting); ATP phosphohydrolase (tubulin-dimerizing); ATP phosphohydrolase (tungstate-importing); ATPase; D-galactofuranose ABC transporter; D-galactose ABC transporter; Katanin; Microtubule-severing ATPase; Model-specific reaction, used to affect ATP levels by converting ADT to ATP; R00086; microtubule-severing ATPase; nucleoside-triphosphatase (ATP); ribose ABC transporter): H2O + ATP = ADP + Phosphate + H+
- ModelSEED rxn11300 (Model-specific reaction, used to affect ATP levels by converting ADT to ATP; ATP maintanence; ATP maintenance requirement; ATP maintenance requirment; ATP phosphohydrolase; ATP phosphohydrolase (protein-secreting); ATP phosphohydrolase (tubulin-dimerizing); ATP phosphohydrolase (tungstate-importing); ATPase; D-galactofuranose ABC transporter; D-galactose ABC transporter; FATP; Katanin; Microtubule-severing ATPase; microtubule-severing ATPase; nucleoside-triphosphatase (ATP); ribose ABC transporter): H2O + ATP = ADP + Phosphate + H+
- ModelSEED rxn27586 (3.6.4.9-RXN.d; ATP maintanence; ATP maintenance requirement; ATP maintenance requirment; ATP phosphohydrolase; ATP phosphohydrolase (protein-secreting); ATP phosphohydrolase (tubulin-dimerizing); ATP phosphohydrolase (tungstate-importing); ATPase; D-galactofuranose ABC transporter; D-galactose ABC transporter; Katanin; Microtubule-severing ATPase; Model-specific reaction, used to affect ATP levels by converting ADT to ATP; microtubule-severing ATPase; nucleoside-triphosphatase (ATP); ribose ABC transporter): H2O + ATP = ADP + Phosphate + H+
- ModelSEED rxn27587 (ATPase; ADENOSINETRIPHOSPHATASE-RXN.m; ATP maintanence; ATP maintenance requirement; ATP maintenance requirment; ATP phosphohydrolase; ATP phosphohydrolase (protein-secreting); ATP phosphohydrolase (tubulin-dimerizing); ATP phosphohydrolase (tungstate-importing); D-galactofuranose ABC transporter; D-galactose ABC transporter; Katanin; Microtubule-severing ATPase; Model-specific reaction, used to affect ATP levels by converting ADT to ATP; microtubule-severing ATPase; nucleoside-triphosphatase (ATP); ribose ABC transporter): H2O + ATP = ADP + Phosphate + H+
- ModelSEED rxn27588 (Microtubule-severing ATPase; 3.6.4.3-RXN.v; ATP maintanence; ATP maintenance requirement; ATP maintenance requirment; ATP phosphohydrolase; ATP phosphohydrolase (protein-secreting); ATP phosphohydrolase (tubulin-dimerizing); ATP phosphohydrolase (tungstate-importing); ATPase; D-galactofuranose ABC transporter; D-galactose ABC transporter; Katanin; Model-specific reaction, used to affect ATP levels by converting ADT to ATP; microtubule-severing ATPase; nucleoside-triphosphatase (ATP); ribose ABC transporter): H2O + ATP = ADP + Phosphate + H+
- ModelSEED rxn27616 (ATPase; ADENOSINETRIPHOSPHATASE-RXN.r; ATP maintanence; ATP maintenance requirement; ATP maintenance requirment; ATP phosphohydrolase; ATP phosphohydrolase (protein-secreting); ATP phosphohydrolase (tubulin-dimerizing); ATP phosphohydrolase (tungstate-importing); D-galactofuranose ABC transporter; D-galactose ABC transporter; Katanin; Microtubule-severing ATPase; Model-specific reaction, used to affect ATP levels by converting ADT to ATP; microtubule-severing ATPase; nucleoside-triphosphatase (ATP); ribose ABC transporter): H2O + ATP = ADP + Phosphate + H+
- ModelSEED rxn38021 (ATPase; ADENOSINETRIPHOSPHATASE-RXN.e; ATP maintanence; ATP maintenance requirement; ATP maintenance requirment; ATP phosphohydrolase; ATP phosphohydrolase (protein-secreting); ATP phosphohydrolase (tubulin-dimerizing); ATP phosphohydrolase (tungstate-importing); D-galactofuranose ABC transporter; D-galactose ABC transporter; Katanin; Microtubule-severing ATPase; Model-specific reaction, used to affect ATP levels by converting ADT to ATP; microtubule-severing ATPase; nucleoside-triphosphatase (ATP); ribose ABC transporter): H2O + ATP = ADP + Phosphate + H+
- ModelSEED rxn38022 (ATPase; ADENOSINETRIPHOSPHATASE-RXN.n; ATP maintanence; ATP maintenance requirement; ATP maintenance requirment; ATP phosphohydrolase; ATP phosphohydrolase (protein-secreting); ATP phosphohydrolase (tubulin-dimerizing); ATP phosphohydrolase (tungstate-importing); D-galactofuranose ABC transporter; D-galactose ABC transporter; Katanin; Microtubule-severing ATPase; Model-specific reaction, used to affect ATP levels by converting ADT to ATP; microtubule-severing ATPase; nucleoside-triphosphatase (ATP); ribose ABC transporter): H2O + ATP = ADP + Phosphate + H+
- ModelSEED rxn38023 (ATPase; ADENOSINETRIPHOSPHATASE-RXN.w; ATP maintanence; ATP maintenance requirement; ATP maintenance requirment; ATP phosphohydrolase; ATP phosphohydrolase (protein-secreting); ATP phosphohydrolase (tubulin-dimerizing); ATP phosphohydrolase (tungstate-importing); D-galactofuranose ABC transporter; D-galactose ABC transporter; Katanin; Microtubule-severing ATPase; Model-specific reaction, used to affect ATP levels by converting ADT to ATP; microtubule-severing ATPase; nucleoside-triphosphatase (ATP); ribose ABC transporter): H2O + ATP = ADP + Phosphate + H+
- ModelSEED rxn38233 (NUCLEOSIDE-TRIPHOSPHATASE-RXN.x.maizeexp.ADP_ATP; ATP maintanence; ATP maintenance requirement; ATP maintenance requirment; ATP phosphohydrolase; ATP phosphohydrolase (protein-secreting); ATP phosphohydrolase (tubulin-dimerizing); ATP phosphohydrolase (tungstate-importing); ATPase; D-galactofuranose ABC transporter; D-galactose ABC transporter; Katanin; Microtubule-severing ATPase; Model-specific reaction, used to affect ATP levels by converting ADT to ATP; microtubule-severing ATPase; nucleoside-triphosphatase (ATP); ribose ABC transporter): H2O + ATP = ADP + Phosphate + H+
- VMH ATPM: Water + ATP => h + ADP + hydrogenphosphate
- VMH DM_atp_c_: Water + ATP => h + ADP + hydrogenphosphate
